Transcription factor: ASIP (agouti signaling protein)
Species: Homo sapiens
Database: OmniPath curated transcription factor targets

Targets, with the resources that list them (1):
- FOXO1 (forkhead box O1): KEGG
